Organism: Pseudoalteromonas atlantica (strain T6c / ATCC BAA-1087)

Member: Bifunctional protein GlmU, gene glmU (Patl_3879), UniProt Q15P09, EC 2.7.7.23, 2.3.1.157
  alpha-D-glucosamine 1-phosphate + acetyl-CoA = N-acetyl-alpha-D-glucosamine 1-phosphate + CoA + H(+) [RHEA:13725]
  N-acetyl-alpha-D-glucosamine 1-phosphate + UTP + H(+) = UDP-N-acetyl-alpha-D-glucosamine + diphosphate [RHEA:13509]
  Cofactors: Mg(2+)
  Location: Cytoplasm
  Function: Catalyzes the last two sequential reactions in the de novo biosynthetic pathway for UDP-N-acetylglucosamine (UDP-GlcNAc). The C-terminal domain catalyzes the transfer of acetyl group from acetyl coenzyme A to glucosamine-1-phosphate (GlcN-1-P) to produce N-acetylglucosamine-1-phosphate (GlcNAc-1-P), which is converted into UDP-GlcNAc by the transfer of uridine 5-monophosphate (from uridine 5-triphosphate), a reaction catalyzed by the N-terminal domain.
  Evidence for the pathway: by sequence model
Member: UDP-3-O-acylglucosamine N-acyltransferase, gene lpxD (Patl_1259), UniProt Q15WF3, EC 2.3.1.191
  a UDP-3-O-[(3R)-3-hydroxyacyl]-alpha-D-glucosamine + a (3R)-hydroxyacyl-[ACP] = a UDP-2-N,3-O-bis[(3R)-3-hydroxyacyl]-alpha-D-glucosamine + holo-[ACP] + H(+) [RHEA:53836]
  Evidence for the pathway: by sequence model

Pathway: LPS lipid A biosynthesis (bacterial outer membrane biogenesis) in Pseudoalteromonas atlantica (strain T6c / ATCC BAA-1087).
